Reaction catalysed:
- guanine(out) + ATP + H2O = guanine(in) + ADP + phosphate + H(+)
Rhea reactions: guanine(out) + ATP + H2O = guanine(in) + ADP + phosphate + H(+) (RHEA:20832)

Swiss-Prot proteins (3 in 2 organisms):
- Drosophila melanogaster (Fruit fly): bw (P12428), w (P10090)
- Drosophila virilis (Fruit fly): bw (Q24739)

This is EC 7.6.2.6, ABC-type guanine transporter.
Other names: guanine-transporting ATPase
Class: Translocases (EC 7.-.-.-) > Catalysing the translocation of other compounds (EC 7.6.-.-) > Linked to the hydrolysis of a nucleoside triphosphate (EC 7.6.2.-)
Comments:
- An ATP-binding cassette (ABC) type transporter found in insects that transports guanine and other purines into pigment granules in the eye, where they are converted to pteridine pigments.
- The transporter is a hererodimer composed of two different peptides, each containing one membrane-spanning and one cytoplasmic ATP-binding domain.
- In Drosophila, this transporter is encoded by the white and brown genes.
- Formerly EC 3.6.3.37.
